# (7R)-7-(4-carboxybutanamido)cephalosporanate amidohydrolase
KEGG reaction R07402

Equation
(7R)-7-(4-Carboxybutanamido)cephalosporanate + H2O <=> 7-Aminocephalosporanic acid + Glutarate

Compounds
  H2O (C00001, H2O)
  Glutarate (C00489, C5H8O4)
  7-Aminocephalosporanic acid (C07756, C10H12N2O5S)
  (7R)-7-(4-Carboxybutanamido)cephalosporanate (C15666, C15H18N2O8S)

Substrate-product pairs
  Glutarate / (7R)-7-(4-Carboxybutanamido)cephalosporanate (RC00090)
  7-Aminocephalosporanic acid / (7R)-7-(4-Carboxybutanamido)cephalosporanate (RC00166)

Pathways
  Penicillin and cephalosporin biosynthesis (map00311)
  Biosynthesis of secondary metabolites (map01110)

Enzymes
  glutaryl-7-aminocephalosporanic-acid acylase (EC 3.5.1.93)

Orthologs
  glutaryl-7-aminocephalosporanic-acid acylase (gca, K12748)

Cross-references
  RHEA: 23511
